Relations of Homo sapiens DLAT in HumanCyc, through Pathway Commons
The pairs below are inferred automatically from reactions and complexes. Any citations are for those, not for the pair itself.

DLAT catalyses a step that follows the step catalysed by ABHD14B [PMID 2198287, 31478652]; ACAA1 [PMID 2198287, 6766863, 11330072]; ACAA2 [PMID 2198287, 3174635, 4721607, 8241273, 9045657, 16049940 and 1 more]; ACAT1 [PMID 2198287, 3174635, 5725512, 9045657, 16049940, 17371050 and 2 more]; ACAT2 [PMID 2198287, 15733928]; ACLY [PMID 2198287, 22718913]; ACSS1 [PMID 2198287]; ACSS2 [PMID 2198287, 10843999]; ACSS3 [PMID 2198287]; ALDH1B1 [PMID 2198287]; ALDH3A1 [PMID 2198287]; ALDH3B1 [PMID 2198287]; ALDH3B2 [PMID 2198287]; ALDH6A1 [PMID 1527093, 2198287]; HADHB [PMID 2198287, 3174635, 9045657, 16049940, 19737925]; HMGCL [PMID 2198287, 8027038]; HMGCLL1 [PMID 2198287, 22865860]; MLYCD [PMID 2198287, 10455107]; SCP2 [PMID 2198287, 10706581].
DLAT catalyses a step that precedes the step catalysed by AACS [PMID 2198287]; ABHD14B [PMID 2198287, 31478652]; ACAA1 [PMID 2198287, 6766863, 11330072]; ACAA2 [PMID 2198287, 3174635, 4721607, 8241273, 9045657, 16049940 and 1 more]; ACAT1 [PMID 2198287, 3174635, 5725512, 9045657, 16049940, 17371050 and 2 more]; ACAT2 [PMID 2198287, 15733928]; ACLY [PMID 2198287, 22718913]; ACSBG1 [PMID 2198287]; ACSBG2 [PMID 2198287]; ACSF3 [PMID 2198287, 21846720]; ACSL1 [PMID 2198287, 10548543]; ACSL3 [PMID 2198287]; ACSL6 [PMID 2198287, 15655248]; ACSM1 [PMID 2198287, 10434065, 11470804]; ACSM3 [PMID 2198287]; ACSM4 [PMID 2198287]; ACSM5 [PMID 2198287]; ACSM6 [PMID 2198287]; ACSS1 [PMID 2198287]; ACSS2 [PMID 2198287, 10843999]; ACSS3 [PMID 2198287]; ALDH1B1 [PMID 2198287]; ALDH3A1 [PMID 2198287]; ALDH3B1 [PMID 2198287]; ALDH3B2 [PMID 2198287].
DLAT catalyses a step that precedes the step catalysed by ALDH6A1 [PMID 1527093, 2198287, 10947204]; BCKDHA [PMID 2198287, 2365818, 3718468, 9621512]; BCKDHB [PMID 2198287, 2365818, 3718468, 9621512]; CPT1A [PMID 2198287, 9691089]; CPT1B [PMID 2198287, 9344464]; CPT1C [PMID 2198287]; CPT2 [PMID 1528846, 2198287]; DBT [PMID 2198287, 2365818, 3718468, 9621512]; DHTKD1 [PMID 2198287, 23141293]; DLD [PMID 2198287, 2365818, 3718468, 9621512]; HADHB [PMID 2198287, 7639525]; SCP2 [PMID 2198287, 10706581]; SLC27A2 [PMID 2198287, 10198260, 21683154]; SLC27A4 [PMID 2198287, 15653672]; SLC27A5 [PMID 2198287].
DLAT controls consumption of (R)-dihydrolipoamide [PMID 2198287]; acetyl-CoA(4-) [PMID 2198287].
DLAT controls production of S(6)-acetyldihydrolipoamide [PMID 2198287]; coenzyme A(4-) [PMID 2198287].